SynGO synapse annotation of Senp5
Organism: Mus musculus
Type: Gene Ontology causal activity model
Rationale: "Immunoreactivity was observed in both the presynaptic and postsynaptic areas of excitatory synapses in the cerebellar granular layer and the molecular layer (Figure 8a-d). Mitochondria were also immuno-positive for SENP5 in this region (Figure 8b). Similar distribution profiles, that is, synaptic and mitochondrial localization of SENP5, were observed in the cortex and hippocampus (data not shown). Immunogold silver-enhanced immunoelectron microscopy indicated that immunogold particles associated with SENP5 were distributed in both pre- and post-synapses, as well as in mitochondria (Figure 9a-d). The proximity to the plasma membrane varied for each particle in the pre- and post-synaptic regions, suggesting that SENP5 associates with a variety of SUMOylated synaptic proteins. These synaptic localization patterns were observed in excitatory synapses and rarely observed in inhibitory synapses (Figure 9c,e,f). We also found particles located on the outer membranes of mitochondria (Figure 9b,d). This finding was consistent with the observed co-localization of SENP5 and TOM20 in immunocytochemical analyses (Figure 7d). Taken together, our observations suggest that SENP5 plays a role in the regulation of synaptic transmission and mitochondrial function.". Experimental description: M&M: "For immunoelectron microscopy, mice were perfused with 4% PFA containing 0.05% glutaraldehyde and brain sections were cut using a DTK-1000 vibrating microtome (Dosaka EM)." antibody: SENP5, Proteintech #19529-1-AP, A synthetic peptide corresponding to 258-277 aa residues of human SENP5, Rabbit (polyclonal)

Annotated activities:
1. activity of Senp5 [PMID 29277914]
   occurs in: postsynaptic cytosol (part of hippocampal formation) [PMID 29277914]
2. activity of Senp5 [PMID 29277914]
   occurs in: postsynaptic cytosol (part of cerebral cortex) [PMID 29277914]

Gene products: Senp5